7 reactions in ModelSEED biochemistry, ordered through shared intermediates.

1. rxn00598 | Succinyl-CoA:acetyl-CoA C-acyltransferase | Acetyl-CoA + Succinyl-CoA <=> CoA + 3-Oxoadipyl-CoA | EC 2.3.1.-, 2.3.1.16, 2.3.1.174; dG'0 7.6 +/- 0.7 kcal/mol (eQuilibrator)
2. rxn04750 | (S)-3-hydroxyacyl-CoA:NAD+ oxidoreductase | NAD + (3S)-3-Hydroxyadipyl-CoA <=> NADH + H+ + 3-Oxoadipyl-CoA | EC 1.1.1.157, 1.1.1.35; dG'0 6.4 +/- 0.3 kcal/mol (eQuilibrator)
3. rxn16399 | benzoyl-CoA,NADPH:oxygen oxidoreductase (2,3-hydroxylating) | NADPH + O2 + H+ + Benzoyl-CoA => H2O + NADP + 2,3-Dihydro-2,3-dihydroxybenzoyl-CoA | EC 1.14.12.21, 1.14.13.208
4. rxn21354 | 3,4-dehydroadipyl-CoA semialdehyde dehydrogenase (NADP+) | H2O + NADP + 3,4-dehydroadipyl-CoA semialdehyde => NADPH + 2 H+ + 3,4-Didehydroadipyl-CoA | EC 1.2.1.77; dG'0 -10.1 +/- 0.4 kcal/mol (eQuilibrator)
5. rxn23788 | RXN-2424.c | 3,4-Didehydroadipyl-CoA <=> trans-2,3-dehydroadipyl-coA | dG'0 -0.0 +/- 0.0 kcal/mol (eQuilibrator)
6. rxn23789 | RXN-2425.c | H2O + trans-2,3-dehydroadipyl-coA <=> (3S)-3-Hydroxyadipyl-CoA | dG'0 -0.6 +/- 0.4 kcal/mol (eQuilibrator)
7. rxn21355 | 2,3-dihydro-2,3-dihydroxybenzoyl-CoA 3,4-didehydroadipyl-CoA semialdehyde-lyase (formate-forming) | Formate + H+ + 3,4-dehydroadipyl-CoA semialdehyde => 2 H2O + 2,3-Dihydro-2,3-dihydroxybenzoyl-CoA | EC 4.1.2.44

The MetaCyc pathway above is benzoyl-CoA degradation I (aerobic).
Classes: Benzoyl-CoA Degradation; Aromatic Compound Degradation; Degradation/Utilization/Assimilation